Organism: Clostridium botulinum (strain Okra / Type B1)

Sub-pathway: CTP from cytidine
Step 1 of 3: Uridine kinase, gene udk (CLD_2011), UniProt B1IJ68, EC 2.7.1.48
  uridine + ATP = UMP + ADP + H(+) [RHEA:16825]
  cytidine + ATP = CMP + ADP + H(+) [RHEA:24674]
  Location: Cytoplasm
  Evidence for the pathway: by sequence model

Pathway: CTP biosynthesis via salvage pathway (pyrimidine metabolism) in Clostridium botulinum (strain Okra / Type B1).
